A human signalling or metabolic network element (an asterisk marks a variant)

Definition:
Actin == MYO5B+CAMK2A/B+DYNLL2 == RAB11FIP2 == RAB11A/B == GRIA1

Steps:
(1) Actin (ACTB, ACTG1) forms a complex with MYO5B+CAMK2A/B+DYNLL2 (MYO5B+(CAMK2A, CAMK2B)+DYNLL2).
(2) MYO5B+CAMK2A/B+DYNLL2 forms a complex with RAB11FIP2.
(3) RAB11FIP2 forms a complex with RAB11A/B (RAB11A, RAB11B).
(4) RAB11A/B forms a complex with GRIA1.

Genes:
ACTB; actin beta (GeneID 60)
ACTG1; actin gamma 1 (GeneID 71)
MYO5B; myosin VB (GeneID 4645)
CAMK2A; calcium/calmodulin dependent protein kinase II alpha (GeneID 815)
CAMK2B; calcium/calmodulin dependent protein kinase II beta (GeneID 816)
DYNLL2; dynein light chain LC8-type 2 (GeneID 140735)
RAB11FIP2; RAB11 family interacting protein 2 (GeneID 22841)
RAB11A; RAB11A, member RAS oncogene family (GeneID 8766)
RAB11B; RAB11B, member RAS oncogene family (GeneID 9230)
GRIA1; glutamate ionotropic receptor AMPA type subunit 1 (GeneID 2890)

This network is MYO5B-mediated vesicle transport.
KEGG network element N01850, Homo sapiens
Type: Reference

Network maps:
Cytoskeleton in neurons (nt06541)

References:
Kneussel M and Wagner W. Myosin motors at neuronal synapses: drivers of membrane transport and actin dynamics. Nat Rev Neurosci 14:233-47 (2013) doi:10.1038/nrn3445
